# Glutathionylspermine
KEGG compound C16562

## Properties
- Formula: C20H41N7O5S
- Exact mass: 491.2890
- Mol weight: 491.65

## Reactions
- ATP + Glutathione + Spermine <=> ADP + Orthophosphate + Glutathionylspermine (R08352, EC 6.3.1.9)
- ATP + Glutathione + Glutathionylspermine <=> ADP + Orthophosphate + Bis(glutathionyl)spermine (R08353, EC 6.3.1.9)

## Pathways
- Glutathione metabolism (map00480)

## Cross-references
- PubChem: 51090891
- ChEBI: 80568
- J-GLOBAL: J2.803.707D
